Reaction: 2 1,2-Diacyl-3-beta-D-galactosyl-sn-glycerol (n-C18 3) = Digalactosyl-diacylglycerol(n-C18 3) + 1,2-Diacyl-sn-glycerol (dioctadec-6-9-12-trienoyl, n-C18 3)
Not balanced or not checked.
Compounds:
- 1,2-Diacyl-3-beta-D-galactosyl-sn-glycerol (n-C18 3) (MNXM146475; biggM:mgdg183_6_9_12)
- Digalactosyl-diacylglycerol(n-C18 3) (MNXM147093; biggM:dgdg183_6_9_12)
- 1,2-Diacyl-sn-glycerol (dioctadec-6-9-12-trienoyl, n-C18 3) (MNXM147345; biggM:12dgr183_6_9_12)

The same reaction in each source database:
- BiGG: Digalactosyl-diacylglycerol(n-C18 3) + 1,2-Diacyl-sn-glycerol (dioctadec-6-9-12-trienoyl, n-C18 3) = 2 1,2-Diacyl-3-beta-D-galactosyl-sn-glycerol (n-C18 3)

Names: 3-beta-D-Galactosyl-1,2-diacylglycerol mono-beta-D-galactosyldiacyl glycerol beta-D-galactosyltransferase (n-C18 3)

Source identifiers: BiGG MGT183_6_9_12
MetaNetX MNXR159678
